Organism: Homo sapiens
Category: Drug Action

## Compounds and other labels in the diagram
Lamotrigine

Pathway: Lamotrigine Drug Metabolism Action Pathway (PW144672)